CCNC (Homo sapiens): relations recorded in Comparative Toxicogenomics Database
This database curates links between chemicals and genes. Its gene-to-gene pairs are inferred by rule, often only because both genes are linked to the same chemical, so the cited papers may not show a direct effect.

CCNC has its expression controlled by INS [PMID 28628672].
CCNC is affected by 2,3,7,8-tetrachlorodibenzodioxine [PMID 16039398, 33387578]; 2-methylcholine [PMID 21179406]; 3-isobutyl-1-methyl-7H-xanthine [PMID 28628672]; 5-fluorouracil [PMID 16709241]; Arsenic [PMID 20654705]; Resveratrol [PMID 23557933]; Rosiglitazone [PMID 17639046]; Selenium [PMID 11925459]; bisphenol A [PMID 26063408, 29275510]; bisphenol F [PMID 28628672]; calcitriol [PMID 10825140, 15890193]; carbonyl cyanide p-trifluoromethoxyphenylhydrazone [PMID 16039398]; dexamethasone [PMID 28628672]; dicrotophos [PMID 28302478]; dihydroxyacetone [PMID 32506039]; disodium selenite [PMID 16705456]; flame retardant [PMID 26808241]; indometacin [PMID 28628672]; lamivudine [PMID 15784690]; lipopolysaccharide [PMID 22777745]; metformin [PMID 29309887]; methylmercury chloride [PMID 28001369]; paclitaxel [PMID 29309887]; paraquat [PMID 20883675]; parathion [PMID 17622325].
CCNC is affected by perfluorooctane-1-sulfonic acid [PMID 27153767]; piroxicam [PMID 21858171]; sodium arsenite [PMID 29301061]; testosterone [PMID 33359661]; usnic acid [PMID 21953288, 22777745]; valproic acid [PMID 29154799]; zidovudine [PMID 15784690].